Organism: Rattus norvegicus (Rat)

Sub-pathway: acetoacetate and fumarate from L-phenylalanine
Step 1 of 6: Phenylalanine-4-hydroxylase, gene Pah, UniProt P04176, EC 1.14.16.1
  (6R)-L-erythro-5,6,7,8-tetrahydrobiopterin + L-phenylalanine + O2 = (4aS,6R)-4a-hydroxy-L-erythro-5,6,7,8-tetrahydrobiopterin + L-tyrosine [RHEA:20273]
  Cofactors: Fe(2+)
  Regulation: N-terminal region of PAH is thought to contain allosteric binding sites for phenylalanine and to constitute an 'inhibitory' domain that regulates the activity of a catalytic domain in the C-terminal portion of the molecule.
Step 2 of 6: Tyrosine aminotransferase, gene Tat, UniProt P04694, EC 2.6.1.5
  L-tyrosine + 2-oxoglutarate = 3-(4-hydroxyphenyl)pyruvate + L-glutamate [RHEA:15093] PMID:1682164
  Cofactors: pyridoxal 5'-phosphate
  Function: Transaminase involved in tyrosine breakdown. Converts tyrosine to p-hydroxyphenylpyruvate. Can catalyze the reverse reaction, using glutamic acid, with 2-oxoglutarate as cosubstrate (in vitro). Has much lower affinity and transaminase activity towards phenylalanine.
Step 3 of 6: 4-hydroxyphenylpyruvate dioxygenase, gene Hpd, UniProt P32755, EC 1.13.11.27, 2.1.1.348
  3-(4-hydroxyphenyl)pyruvate + O2 => homogentisate + CO2 [RHEA:16189] PMID:15301540, PMID:8814303
  an adenosine in mRNA + S-adenosyl-L-methionine = an N(6)-methyladenosine in mRNA + S-adenosyl-L-homocysteine + H(+) [RHEA:55584]
  Cofactors: Fe(3+)
  Location: Cytoplasm. Endoplasmic reticulum membrane; Peripheral membrane protein. Golgi apparatus membrane; Peripheral membrane protein. Nucleus
  Function: Catalyzes the conversion of 4-hydroxyphenylpyruvic acid to homogentisic acid, one of the steps in tyrosine catabolism (PubMed:15301540, PubMed:8814303). In addition may act as a N6-methyltransferase that methylates adenosine residues at the N(6) position of some RNAs (By similarity).
Step 5 of 6: Maleylacetoacetate isomerase, gene Gstz1, UniProt P57113, EC 5.2.1.2, 2.5.1.18
  4-maleylacetoacetate = 4-fumarylacetoacetate [RHEA:14817] PMID:9531472
  RX + glutathione = an S-substituted glutathione + a halide anion + H(+) [RHEA:16437] PMID:9531472
  Cofactors: glutathione
  Location: Cytoplasm
  Function: Probable bifunctional enzyme showing minimal glutathione-conjugating activity with ethacrynic acid and 7-chloro-4-nitrobenz-2-oxa-1, 3-diazole and maleylacetoacetate isomerase activity. Also has low glutathione peroxidase activity with t-butyl and cumene hydroperoxides (By similarity). Is able to catalyze the glutathione dependent oxygenation of dichloroacetic acid to glyoxylic acid.
Step 6 of 6: Fumarylacetoacetase, gene Fah, UniProt P25093, EC 3.7.1.2
  4-fumarylacetoacetate + H2O = acetoacetate + fumarate + H(+) [RHEA:10244]
  Cofactors: Ca(2+), Mg(2+)

Pathway: L-phenylalanine degradation (amino-acid degradation) in Rattus norvegicus (Rat).
